# IGLV2-8
Organism: Homo sapiens

Complexes listed under this subunit:
1. IGLV2-8 x2 [PDB; PDB:4unt, PDB:1a8j, PDB:5acm, PDB:2mcg, PDB:4unu, PDB:3mcg, PDB:1dcl]